MIBiG BGC0002220: Ent-kauren-16alpha-ol

Organism: Punctularia strigosozonata HHB-11173 SS5 (NCBI taxon 741275)
Biosynthetic class: terpene
Locus: JH687542.1, positions 1509279-1545318. Evidence linking the locus to the compound: Heterologous expression
Annotation: completeness unknown, quality questionable.

Compounds
Ent-kauren-16alpha-ol: SMILES C[C@]1(O)C2C[C@]3(C1)CCC4C(C)(C)CCC[C@@]4(C)C3CC2

Genes, in cluster order
PUNSTDRAFT_52052 (EIN09895.1; 503 aa, - strand): FAD-binding domain-containing protein. predicted role: biosynthetic, additional
PUNSTDRAFT_125899 (EIN09896.1; 541 aa, - strand): cytochrome P450. predicted role: biosynthetic, additional; domains p450
PUNSTDRAFT_133668 (EIN09897.1; 575 aa, + strand): cytochrome P450. predicted role: biosynthetic, additional; domains p450
PUNSTDRAFT_86411 (EIN09898.1; 319 aa, - strand): Aldo/keto reductase. predicted role: biosynthetic, additional
PUNSTDRAFT_52056 (EIN09899.1; 567 aa, - strand): cytochrome P450. predicted role: biosynthetic, additional; domains p450
PUNSTDRAFT_67222 (EIN09900.1; 310 aa, - strand): NAD(P)-binding protein. predicted role: biosynthetic, additional
PUNSTDRAFT_52058 (EIN09901.1; 364 aa, + strand): terpenoid synthase. predicted role: biosynthetic, additional
PUNSTDRAFT_101864 (EIN09902.1; 333 aa, - strand): FAD/NAD(P)-binding domain-containing protein
PUNSTDRAFT_52059 (EIN09903.1; 190 aa, + strand): hypothetical protein
PUNSTDRAFT_125904 (EIN09904.1; 358 aa, - strand): hypothetical protein
PUNSTDRAFT_101867 (EIN09905.1; 938 aa, - strand): Ent-kaurene synthase
PUNSTDRAFT_86421 (EIN09906.1; 517 aa, - strand): cytochrome P450. predicted role: biosynthetic, additional; domains p450
PUNSTDRAFT_143304 (EIN09907.1; 529 aa, + strand): cytochrome P450. predicted role: biosynthetic, additional; domains p450

References: PMID 30905831